Data on one enzyme class from the literature (BRENDA)
Reaction: UDP-alpha-D-galactose + N-acetyl-beta-D-glucosaminyl-(1->3)-beta-D-galactosyl-(1->4)-beta-D-glucosyl-(1<->1)-ceramide = UDP + beta-D-galactosyl-(1->4)-N-acetyl-beta-D-glucosaminyl-(1->3)-beta-D-galactosyl-(1->4)-beta-D-glucosyl-(1<->1)-ceramide
Natural substrates and products in Homo sapiens: UDP-alpha-D-galactose + N-acetyl-beta-D-galactosaminyl-(1->3)-beta-D-galactosyl-(1->4)-beta-D-glucosyl-(1<->1)-ceramide -> UDP + beta-D-galactosyl-(1->4)-N-acetyl-beta-D-galactosaminyl-(1->3)-beta-D-galactosyl-(1->4)-D-glucosyl-(1<->1)-ceramide [Schwientek 1998]
Substrates and products in Homo sapiens: no galactosylation of asialo, agalacto-human transferrin having biantennary complex-type oligosaccharides [Guo 2001]; UDP-alpha-D-galactose + 4-nitrophenyl N-acetyl-1-thio-beta-D-glucosaminide -> UDP + 4-nitrophenyl 4-O-beta-D-galactopyranosiy-N-acetyl-1-thio-beta-D-glucosaminide [Guo 2001]; UDP-galactose + GlcNAc-beta-(1->6)-(GlcNAc-beta-(1->2))-Man-alpha-(1->3)-Man-beta-(1->)O(CH2)8COOCH2-m-nitrophenol -> UDP + Gal-alpha-(1->4)-GlcNAc-beta-(1->6)-(GlcNAc-beta-(1->2))-Man-alpha-(1->3)-Man-beta-(1->)O(CH2)8COOCH2-m-nitrophenol (preferential galactosylation of the GlcNAc-beta-(1->6)-Man branch) [Guo 2001]; free glucose is not an acceptor for the enzyme. The enzyme does not transfer galactose to asialo-agalacto-fetuin, asialo-agalactotransferrin, or ovalbumin [Schwientek 1998]; UDP-alpha-D-galactose + 1-O-benzyl 6-O-beta-D-GlcpNAC-beta-D-GlypNAc -> UDP + 1-O-benzyl 4-O-beta-D-Galp-6-O-beta-D-GlcpNAC-beta-D-GlcpNAc [Schwientek 1998]; UDP-alpha-D-galactose + 1-O-benzyl beta-D-GlcpNAc -> UDP + 1-O-benzyl 4-O-beta-D-Galp-beta-D-GlcpNAc (no activity with alpha-D-GlcNAc-1-benzyl) [Schwientek 1998]; UDP-alpha-D-galactose + 1-O-methyl 3-O-beta-D-GlcpNAc-beta-D-Galp -> UDP + 1-O-methyl 4-O-beta-D-Galp-3-O-beta-D-GlcpNAc-beta-D-Galp [Schwientek 1998]; UDP-alpha-D-galactose + N-acetyl-beta-D-galactosaminyl-(1->3)-beta-D-galactosyl-(1->4)-beta-D-glucosyl-(1<->1)-ceramide -> UDP + beta-D-galactosyl-(1->4)-N-acetyl-beta-D-galactosaminyl-(1->3)-beta-D-galactosyl-(1->4)-D-glucosyl-(1<->1)-ceramide (N-acetyl-beta-D-galactosaminyl-(1->3)-beta-D-galactosyl-(1->4)-beta-D-glucosyl-(1<->)-ceramide i.e. lactotriaosylceramide. beta4Gal-T4 shows strict donor substrate specificity for UDP-Gal and did not utilize UDP-GalNAc or UDP-GlcNAc with the acceptor substrates tested) [Schwientek 1998]; UDP-galactose + 1-O-(1-methylumbellifer-7-yl) beta-D-GlcpNAc -> UDP + 1-O-(1-methylumbellifer-7-yl) 4-O-beta-D-Galp-beta-D-GlcpNAc [Schwientek 1998]; UDP-galactose + 1-O-(4-nitrophenyl) beta-D-GlcpNAc -> UDP + 1-O-(4-nitrophenyl) 4-O-beta-D-Galp-beta-D-GlcpNAc [Schwientek 1998]; UDP-galactose + 1-O-methyl 6-O-beta-D-GlcpNAC-alpha-D-Manp -> UDP + 1-O-methyl 4-O-beta-D-Galp-6-O-beta-D-GlcpNAC-alpha-D-Manp [Schwientek 1998]; UDP-galactose + 1-S-(4-nitrophenyl) beta-D-1-thio-GlcpNAc -> UDP + 1-S-(4-nitrophenyl) 4-O-beta-D-Galp-beta-D-1-thio-GlcpNAc [Schwientek 1998]; UDP-galactose + beta-D-GlcpNAc-(1->6)-D-GlcpNAc -> UDP + beta-D-Galp-(1->4)-[beta-D-GlcpNAc-(1->6)]-D-GlcpNAc [Schwientek 1998]
Substrates and products in Homo sapiens: UDP-galactose + N,N',N''-triacetylchitotriose -> UDP + beta-D-Galp-(1->4)-beta-D-GlcpNAc-(1->4)-beta-D-GlcpNAc-(1->4)-D-GlcpNAc [Schwientek 1998]; UDP-galactose + N,N'-diacetylchitobiose -> UDP + beta-D-Galp-(1->4)-beta-D-GlcpNAc-(1->4)-D-GlcpNAc [Schwientek 1998]
Activators (+) in Homo sapiens: alpha-lactalbumin (the enzyme shows a marked increase in N-acetyllactosamine synthase activity in the presence of alpha-lactalbumin. Two-fold activation is achieved at 0.25 mg/ml and almost 8fold at 20 mg/ml) [Schwientek 1998]
Inhibitors (-) in Homo sapiens: the enzyme is not inhibited at high concentrations of either benzyl-beta-D-N-acetyl-D-glucosamine or free N-acetylglucosamine [Schwientek 1998]
KM in Homo sapiens: 0.105 mM for UDP-galactose (pH 7.0, temperature not specified in the publication) [Guo 2001]; 0.238 mM for 4-nitrophenyl N-acetyl-1-thio-beta-D-glucosaminide (pH 7.0, temperature not specified in the publication) [Guo 2001]
Function in Homo sapiens: physiological function (beta-1,4-GalTs II, III, IV, V, and VI are involved in the N-linked oligosaccharide biosynthesis cooperatively but not in a redundant manner with beta-1,4-GalT I within cells) [Guo 2001]
Source tissue in Homo sapiens: brain [Schwientek 1998]; central nervous system [Schwientek 1998]; colon [Schwientek 1998]; heart [Schwientek 1998]; lung [Schwientek 1998]; muscle [Schwientek 1998]; ovary [Schwientek 1998]; placenta [Schwientek 1998]; testis [Schwientek 1998]; uterus [Schwientek 1998]
Cloning in Homo sapiens: expression in Sf-9 cells [Guo 2001]; expression in insect cells [Schwientek 1998]
Substrates and products in Mus musculus: UDP-alpha-D-galactose + N-acetyl-beta-D-galactosaminopyranosyl-(1->3)-beta-D-galactopyranosyl-(1->4)-beta-D-glucopyranosyl-(1<->)-ceramide -> ? [Basu 1996]; UDP-alpha-D-galactose + N-acetyl-beta-D-galactosaminyl-(1->3)-beta-D-galactosyl-(1->4)-beta-D-glucosyl-(1<->1)-ceramide -> UDP + beta-D-galactosyl-(1->4)-N-acetyl-beta-D-galactosaminyl-(1->3)-beta-D-galactosyl-(1->4)-D-glucosyl-(1<->1)-ceramide (absolute requirement for an N-acetylglucosamine residue in the substrate since the lyso-derivative of the acceptor glycolipid is completely inactive as substrate) [Basu 1996]
Metals and ions in Mus musculus: Ca2+ (Mn2+ is essential for mouse lymphoma GalT-4 but could be partially replaced by Mg2+, Ca2+, or Fe3+) [Basu 1996]; Fe3+ (Mn2+ is essential for mouse lymphoma GalT-4 but could be partially replaced by Mg2+, Ca2+, or Fe3+) [Basu 1996]; Mg2+ (Mn2+ is essential for mouse lymphoma GalT-4 but could be partially replaced by Mg2+, Ca2+, or Fe3+) [Basu 1996]; Mn2+ (Mn2+ is essential for mouse lymphoma GalT-4 but could be partially replaced by Mg2+, Ca2+, or Fe3+) [Basu 1996]
Inhibitors (-) in Mus musculus: EDTA (completely inhibited by addition of EDTA) [Basu 1996]
KM in Mus musculus: 0.11 mM for N-acetyl-beta-D-galactosaminopyranosyl-(1->3)-beta-D-galactopyranosyl-(1->4)-beta-D-glucopyranosyl-(1<->)-ceramide (pH 7.2, 37°C) [Basu 1996]; 0.25 mM for UDP-galactose (pH 7.2, 37°C) [Basu 1996]
Specific activity in Mus musculus: 1.344 µmol/min/mg (pH 7.2, 37°C) [Basu 1996]
Localisation in Mus musculus: membrane [Basu 1996]
Source tissue in Mus musculus: P-1798 cell (mineral oil induced) [Basu 1996]
pH optimum in Mus musculus: 6.5-7 [Basu 1996]
Temperature optimum in Mus musculus: 37 °C (assay at) [Basu 1996]
Stability in Mus musculus: purified enzyme is partially stabilized in the presence of phospholipid liposomes [Basu 1996]; the purified GalT-4 is very unstable and loses its enzymatic activity within 48 h. The enzymatic activity could be partially stabilized in the presence of N-acetylglucosamine and Mn2+, at least for 2 weeks at 4°C [Basu 1996]
Function in Rattus norvegicus: physiological function (the enzyme is involved in the synthesis of sulfoglucuronyl glycolipids) [Chou 1996]
Source tissue in Rattus norvegicus: cerebellar Purkinje cell (the specific activities of Gal-Tr is nearly normal or slightly elevated in all the three Purkinje cell abnormality mutants) [Chou 1996]; cerebellum (specific activities of Gal-Tr in the granule cell layer and white matter is approximately 66% of that in the molecular layer. Gal-Tr in the homogenate of cerebellum declines by approximately 35-45% from postnatal day 3 to 14. Gal-Tr activity in the granule cells does not change with age. The relative Gal-Tr activity in granule cells to homogenate is between 0.13 and 0.23) [Chou 1996]

Enzyme: EC 2.4.1.275: neolactotriaosylceramide beta-1,4-galactosyltransferase.
Class: Transferases > Glycosyltransferases > Hexosyltransferases
Synonyms: UDP-Gal:glucosylceramide beta1->4galactosyltransferase, beta-1,4-GalT IV, beta4Gal-T4, GalT-4, lactosylceramide synthase, lactotriaosylceramide:galactosyltransferase, LcOse3Cer:Gal-Tr, UDP-Gal:GLcNAcbeta1-3Galbeta1-4Glc-Cer beta1-4galactosyltransferase, UDP-Gal:Lc3 beta1-4galactosyltransferase, UDP-galactose:beta-N-acetylglucosamine beta1,4-galactosyltransferase, UDPGal:betaGlcNAc beta1,4Gal-transferase, uridine diphosphate-galactose:glucosyl ceramide, beta 1-4 galactosyltransferase
KEGG pathways: Glycosphingolipid biosynthesis - lacto and neolacto series
MetaCyc pathways: neolacto-series glycosphingolipids biosynthesis
Protein in Homo sapiens: B4GALT4 (O60513) [Guo 2001, Schwientek 1998]
Names used in Homo sapiens: beta-1,4-GalT IV [Guo 2001]; beta4Gal-T4 [Schwientek 1998]; UDP-galactose:beta-N-acetylglucosamine beta1,4-galactosyltransferase [Schwientek 1998]; UDPGal:betaGlcNAc beta1,4Gal-transferase [Schwientek 1998]
Protein in Mus musculus: studied in [Basu 1996]
Names used in Mus musculus: GalT-4 [Basu 1996]; UDP-Gal:GLcNAcbeta1-3Galbeta1-4Glc-Cer beta1-4galactosyltransferase [Basu 1996]; UDP-Gal:Lc3 beta1-4galactosyltransferase [Basu 1996]
Protein in Rattus norvegicus: studied in [Chou 1996]
Names used in Rattus norvegicus: lactotriaosylceramide:galactosyltransferase [Chou 1996]; LcOse3Cer:Gal-Tr [Chou 1996]

References:
[Chou 1996] Chou, D.K.H.; Jungalwala, F.B. N-acetylglucosaminyl Transferase regulates the expression of sulfoglucuronyl glycolipids in specific cell types in cerebellum during development (1996), J. Biol. Chem., 271, 28868-28874.
[Guo 2001] Guo, S.; Sato, T.; Shirane, K.; Furukawa, K. Galactosylation of N-linked oligosaccharides by human beta-1,4-galactosyltransferases I, II, III, IV, V, and VI expressed in Sf-9 cells (2001), Glycobiology, 11, 813-820.
[Basu 1996] Basu, M.; Weng, S.A.; Tang, H.; Khan, F.; Rossi, F.; Basu, S. Biosynthesis in vitro of neolactotetraosylceramide by a galactosyltransferase from mouse T-lymphoma: purification and kinetic studies; synthesis of neolacto and polylactosamine core (1996), Glycoconj. J., 13, 423-432.
[Schwientek 1998] Schwientek, T.; Almeida, R.M., Levery, S.B.; Holmes, E.H.; Bennett, E.; Clausen, H. Cloning of a novel member of the UDP-galactose:beta-N-acetylglucosamine beta1,4-galactosyltransferase family, beta4Gal-T4, involved in glycosphingolipid biosynthesis (1998), J. Biol. Chem., 273, 29331-29340.